Amino-acid degradation in Salmonella typhimurium (strain SL1344)

Class: Amino-acid degradation

Member: Glutarate 2-hydroxylase, gene glaH (SL1344_2773), UniProt E1WA38, EC 1.14.11.64
  glutarate + 2-oxoglutarate + O2 => (S)-2-hydroxyglutarate + succinate + CO2 [RHEA:13821]
  Cofactors: Fe(2+)
  Function: Acts as an alpha-ketoglutarate-dependent dioxygenase catalyzing hydroxylation of glutarate (GA) to L-2-hydroxyglutarate (L2HG). Functions in a L-lysine degradation pathway that proceeds via cadaverine, glutarate and L-2-hydroxyglutarate.
  Evidence for the pathway: by sequence model
